Auxin conjugation: steps and enzymes across species

Class: Plant hormone metabolism. Curated in 2 organisms.

Members:
- Indole-3-acetate beta-glucosyltransferase (EC 2.4.1.121), 1 protein: (indol-3-yl)acetate + UDP-alpha-D-glucose = 1-O-(indol-3-ylacetyl)-beta-D-glucose + UDP
- UDP-glycosyltransferase 75B1 (EC 2.4.1.-, 2.4.1.121), 1 protein: (indol-3-yl)acetate + UDP-alpha-D-glucose = 1-O-(indol-3-ylacetyl)-beta-D-glucose + UDP
- UDP-glycosyltransferase 75B2 (EC 2.4.1.-, 2.4.1.121), 1 protein: (indol-3-yl)acetate + UDP-alpha-D-glucose = 1-O-(indol-3-ylacetyl)-beta-D-glucose + UDP
